Transcription factor AP-1 (gene JUN, UniProt P05412, HMDBP02090, locus 1p32-p31); also called AP1, Activator protein 1, Proto-oncogene c-Jun, V-jun avian sarcoma virus 17 oncogene homolog, p39

Organism: Homo sapiens
Type: enzyme
Location: Nucleus
General function: Involved in sequence-specific DNA binding transcription factor activity
Specific function: Transcription factor that recognizes and binds to the enhancer heptamer motif 5'-TGA[CG]TCA-3'
Domains: bZIP_1 (PF00170), Jun (PF03957)

Pathways
Intracellular Signalling Through Adenosine Receptor A2a and Adenosine (SMP00320); Intracellular Signalling Through Adenosine Receptor A2b and Adenosine (SMP00321)

Associated metabolites
Vinblastine (PMID 12907245, 15498923, 16111654, 16555127, 17126817); SR 49498 (PMID 15133856, 15210574); Arsenic trioxide (PMID 12075113, 12426127, 12475910, 12547826, 12637567)

Gene Ontology
Component: organelle; membrane-bounded organelle; intracellular membrane-bounded organelle; nucleus
Function: sequence-specific dna binding transcription factor activity; sequence-specific dna binding; protein dimerization activity; dna binding; nucleic acid binding; binding; protein binding
Process: regulation of transcription, dna-dependent; regulation of transcription; regulation of gene expression; regulation of macromolecule metabolic process; regulation of metabolic process; regulation of biological process; biological regulation

References
PMID 15489334, PMID 16710414, PMID 18669648, PMID 19690332, PMID 15302935, PMID 16478997, PMID 19413330, PMID 10376527, PMID 8464713, PMID 3194415, PMID 2825349, PMID 8663478, PMID 8837781, PMID 10196196, PMID 12087103, PMID 15467742, PMID 7816143, PMID 8662824